MNXR194208: reaction in the MetaNetX namespace

Reaction: N-(4Z,7Z,10Z,13Z,16Z,19Z-docosahexaenoyl)-L-phenylalanine (MNXM63735) + H2O (WATER) = (4Z,7Z,10Z,13Z,16Z,19Z)-docosahexaenoate (MNXM7161) + L-phenylalanine (MNXM741664)
Mass and charge balanced.
Compounds:
- N-(4Z,7Z,10Z,13Z,16Z,19Z-docosahexaenoyl)-L-phenylalanine (MNXM63735; chebi:149701), C31H40NO3, charge -1, SMILES CC/C=C\C/C=C\C/C=C\C/C=C\C/C=C\C/C=C\CCC(=O)N[C@@H](CC1=CC=CC=C1)C(=O)[O-]
- H2O (WATER; mnx:WATER), H2O, charge 0, SMILES [H]O[H]
- (4Z,7Z,10Z,13Z,16Z,19Z)-docosahexaenoate (MNXM7161; chebi:77016), C22H31O2, charge -1, SMILES CC/C=C\C/C=C\C/C=C\C/C=C\C/C=C\C/C=C\CCC(=O)[O-]
- L-phenylalanine (MNXM741664; chebi:58095), C9H11NO2, charge 0, SMILES [NH3+][C@@H](CC1=CC=CC=C1)C(=O)[O-]

The same reaction in each source database:
- Rhea 64132: N-(4Z,7Z,10Z,13Z,16Z,19Z-docosahexaenoyl)-L-phenylalanine + H2O = (4Z,7Z,10Z,13Z,16Z,19Z)-docosahexaenoate + L-phenylalanine
